Reaction: (R)-2-O-sulfolactate 2-sulfohydrolase
KEGG reaction R01448

## Equation
(R)-2-O-Sulfolactate + H2O <=> (R)-Lactate + Sulfate

## Compounds
  H2O (C00001, H2O)
  Sulfate (C00059, H2SO4)
  (R)-Lactate (C00256, C3H6O3)
  (R)-2-O-Sulfolactate (C17205, C3H6O6S)

## Substrate-product pairs
  (R)-Lactate / (R)-2-O-Sulfolactate (RC00518)

## Enzymes
  D-lactate-2-sulfatase (EC 3.1.6.17)

## Cross-references
  RHEA: 20340
